# Mitochondrial respiratory chain complex II
Organism: Schizosaccharomyces pombe 972h-
Complex Portal accession: CPX-566
Also called: Succinate dehydrogenase complex; succinate dehydrogenase (ubiquinone); respiratory chain complex II; complex II; succinate:ubiquinone oxidoreductase; CII; SQR; fumarate reductase complex; menaquinol: fumarate oxidoreductase; succinic dehydrogenase
Assembly: Heterotetramer

Key role in aerobic respiration, in which mitochondrial enzymes accept electrons from electron carriers reduced in glycolysis and the tricarboxylic acid cycle. Catalyzes the oxidation of succinate to fumarate as part of tricarboxylic acid cycle and and transfers the electrons to coenzyme Q of the respiratory chain to form ubiquinol. Under most conditions the electrons are used to reduce oxygen, allowing ATP synthesis. Sdh1 and Sdh2 form the catalytic dimer that is anchored to the matrix surface of the mitochondrial inner membrane by Sdh3 and Sdh4, integral membrane proteins of the membrane dimer. Electrons flow from succinate to the FAD, and sequentially through the [2Fe:2S], the [4Fe:4S], and the [3Fe:4S] clusters. From there, electrons enter the membrane dimer which contains a b-type heme and the active site for ubiquinone reduction.

Gene Ontology: respiratory chain complex II (succinate dehydrogenase) (GO:0045273); mitochondrial inner membrane (GO:0005743); tricarboxylic acid cycle (GO:0006099); succinate dehydrogenase (ubiquinone) activity (GO:0008177); mitochondrial electron transport, succinate to ubiquinone (GO:0006121)

Components:
- FAD (CHEBI:16238), 1 copy
- tri-mu-sulfido-mu3-sulfido-triiron (CHEBI:21137), 1 copy
- heme b (CHEBI:26355), 1 copy
- Fe2S2 iron-sulfur cluster (CHEBI:49601), 1 copy
- tetra-mu3-sulfido-tetrairon (CHEBI:49883), 1 copy
- sdh3 (Succinate dehydrogenase cytochrome B subunit, mitochondrial, UniProt O74882), 1 copy
- sdh2 (Succinate dehydrogenase [ubiquinone] iron-sulfur subunit, mitochondrial, UniProt P21911), 1 copy
- sdh4 (Succinate dehydrogenase [ubiquinone] cytochrome b small subunit, mitochondrial, UniProt Q9P7X0), 1 copy
- sdh1 (Probable succinate dehydrogenase [ubiquinone] flavoprotein subunit, mitochondrial, UniProt Q9UTJ7), 1 copy

EC: 1.3.5.1
Rhea reactions: RHEA:40523
Evidence: biological system reconstruction evidence based on orthology evidence used in manual assertion (ECO:0005544)
References: PMID 11803020